Organism: Homo sapiens

Regulation collected from pathway and interaction resources:
1. FOXP3 (Forkhead box protein P3) regulates transcription of [this gene product] [HTRIdb; PMID 20554955]

Intercellular roles and location: intracellular, plasma membrane, transmembrane

Target: RASGRP4
Identifier: Q8TDF6
Protein name: RAS guanyl-releasing protein 4